dimeric rubrofusarin (cpd33396) in ModelSEED biochemistry

formula C30H19O10, charge -3, mass 542.498; SMILES COc1cc2cc3oc(C)cc(=O)c3c([O-])c2c([O-])c1-c1c(OC)cc2cc3oc(C)cc(=O)c3c([O-])c2c1O; InChIKey COGSZHAZKOLWNL-UHFFFAOYSA-K

MetaCyc CPD-18246

Formed in:
- O2 + 2 Rubrofusarin + NADH-P-OR-NOP <=> 2 H2O + 2 H+ + NAD-P-OR-NOP + dimeric rubrofusarin (rxn42831, EC 1.14.21.-)
Consumed in:
- O2 + H+ + NADH-P-OR-NOP + dimeric rubrofusarin <=> H2O + NAD-P-OR-NOP + dimeric rubrofusarin-9-hydroxyrubrofusarin (rxn45630)